Whole Genome Pathway Analysis Identifies an Association of Cadmium Response Gene Loss with Copy Number Variation in Mutant p53 Bearing Uterine Endometrial Carcinomas
Whole Genome Pathway Analysis Identifies an Association of Cadmium Response Gene Loss with Copy Number Variation in Mutant p53 Bearing Uterine Endometrial Carcinomas. Joe Ryan Delaney, et al. PLoS One. 2016;11(7):e0159114. PMC4938382, Fig 2

Primary nodes depict GO term pathways enriched for deletions in TP53 mutant, high copy number variation endometrial cancers. Individual gene nodes depict those genes enriched for deletions in PMCH tumors within annotated GO pathways, with edges connecting genes to pathways enriched for deletions. Note that genes shared between GO terms are linked to each GO term, rather than repeated, for clarity.

Automatic matches of the figure's words to Homo sapiens gene names (unchecked): SYK, ITK, RORA, FAT2, FERMT2, MEGF11, OMD, PCDHA1, IFNK, NPTN, GLDN, BLK, APC, NIN, FER, TEK, PCDHB1, MEF2C, ACAN, VCAN, PTGDS, GABRE, GABRA1, DMTN, CARTPT, GLRB, ADRB2, STC1, IL13, FOXS1, CRHBP, CTSB, SFTPC, FKTN, ALAD, SPARC, KLF4, ABAT, PPCDC, MT1A, MT1G, TH, SORD
